Organism: Mus musculus
Source: CORUM 5.0

Subunits:
1. Apc
2. Ctnnb1
3. Scrib

Complex: Scrib-APC-beta-catenin complex